EIF3A: innate immunity interactions
Curated in InnateDB. Organism: Homo sapiens.

- GRK5 physically associates with EIF3A (physical association). pull down, epithelial cell, breast adenocarcinoma cell line, PMID 22952844
- RNF2 (RING1B) physically associates with EIF3A (physical association). anti bait coimmunoprecipitation, epithelial cell, prostate gland, PMID 24457600